# Oligosaccharyltransferase complex subunits
Organism: Homo sapiens
Source: HGNC, mainclass

Members (12):
1. DAD1, DDOST, KRTCAP2, MAGT1, OST4, OSTC, RPN1, RPN2, STT3A, STT3B, TMEM258, TUSC3